One subsystem of Human-GEM, a genome-scale metabolic model of Homo sapiens: 9 reactions and 7 genes.

- PC-LD pool + retinol -> 2-lysolecithin pool + retinyl-ester in the cytosol. Lecithin Retinol Acyltransferase (EC 2.3.1.135), encoded by LRAT. PMID 14596594, 1503811, 15474300.
- 9-cis-retinol + PC-LD pool -> 2-lysolecithin pool + fatty acid 9-cis-retinol in the cytosol. Lecithin Retinol Acyltransferase (9-Cis) (EC 5.4.99.7), no gene assigned. PMID 1503811.
- 9-cis-retinol + NADP+ -> 9-cis-retinal + H+ + NADPH in the cytosol. Retinol Dehydrogenase (9-Cis, NADPH) (EC 1.1.1.105), encoded by RDH11 or RDH8 or RDH12 or RDH13 or RDH14. PMID 12226107, 12372410, 12435598, 1503811, 15258582, 15322982.
- 9-cis-retinal + H+ + NADPH + O2 -> 4-OH-retinal + H2O + NADP+ in the cytosol. glutathione transferase (9-cis-retinal) (EC 2.5.1.18), no gene assigned. PMID 9647871.
- 11-cis-retinal + H+ + NADPH + O2 -> 4-OH-9-cis-retinal + H2O + NADP+ in the cytosol. glutathione transferase (11-cis-retinal) (EC 2.5.1.18), no gene assigned. PMID 9647871.
- UDP-glucuronate + Rac-5,6-Epoxy-Retinoate -> rac-5,6-epoxy-retinoyl-beta-D-glucuronide + UDP in the cytosol. Glucuronosyltransferase (EC 2.4.1.17), encoded by UGT1A1. PMID 10702251.
- H2O + 2 NAD+ + Vitamin A2 <-> 3 H+ + 2 NADH + All-Trans-3,4-Didehydroretinoate in the cytosol. prostaglandin-endoperoxide synthase (Vitamin A2) (EC 1.14.99.1), no gene assigned. PMID 9647871.
- 13,14-Epoxy-Retinol <-> 14-Hydroxy-4,14-Retro-Retinol in the cytosol. catechol O-methyltransferase (13,14-Epoxy-Retinol) (EC 2.1.1.6), no gene assigned. PMID 9647871.
- H2O + 13,14-Epoxy-Retinol <-> 13,14-Dihydroxy-Retinol in the cytosol. 13,14-Epoxy-Retinol hydrolysis, no gene assigned. PMID 7642543.

Genes: LRAT, RDH11, RDH8, RDH12, RDH13, RDH14, UGT1A1

Subsystem: Vitamin A metabolism